Phenylthioacetohydroximate (cpd02332) in ModelSEED biochemistry

formula C8H8NOS, charge -1, mass 167.0; SMILES [O-]N=C(S)Cc1ccccc1; InChIKey IHTJGIKQNHDTSX-UHFFFAOYSA-M

Synonyms: (Z)-2-phenyl-1-thioacetohydroximate; (Z)-N-hydroxy-2-phenylacetimidothioate; 2-phenyl-1-sulfanyl-ethanone oxime; 2-phenylethanehydroximothioate; N-hydroxy-2-phenylethanethioamide; N-hydroxy-2-phenylethanimidothioic acid; Phenylacetothiohydroximate; phenylacetothiohydroxamic acid

KEGG C03719; MetaCyc PHENYLACETOTHIOHYDROXIMATE; ChEBI 58176

Formed in:
- H2O + S-(Phenylacetothiohydroximoyl)-L-cysteine => NH3 + Pyruvate + H+ + Phenylthioacetohydroximate (rxn14068, EC 4.4.1.-)
- H2O + N-[(S-(Z)-phenylacetohydroximoyl)-L-cysteinyl]glycine <=> H+ + Phenylthioacetohydroximate + L-Serylglycine (rxn21825)
Consumed in:
- UDP-glucose + Phenylthioacetohydroximate <=> UDP + Desulfoglucotropeolin (rxn02299, EC 2.4.1.195)
- Phenylthioacetohydroximate + UDP-GLUCOSE <=> UDP + Desulfoglucotropeolin (rxn17554, EC 2.4.1.195)